Organism: Escherichia coli K-12 MG1655
EC: 2.6.1.19
General function: Involved in 4-aminobutyrate transaminase activity
Specific function: Involved in the breakdown of putrescine via transamination of gamma-aminobutyrate

## Metabolites
alpha-Ketoglutarate; beta-Alanine; gamma-Aminobutyric acid; L-Glutamate; Malonic semialdehyde; Oxoglutaric acid; Succinic acid semialdehyde

## Gene Ontology
Function: 4-aminobutyrate transaminase activity; binding; catalytic activity; cofactor binding; pyridoxal phosphate binding; transaminase activity; transferase activity; transferase activity, transferring nitrogenous groups
Process: cellular amino acid and derivative metabolic process; cellular amino acid derivative metabolic process; cellular metabolic process; gamma-aminobutyric acid metabolic process; metabolic process

## References
PMID 9097039, PMID 9278503, PMID 16738553, PMID 15590624

Protein: 4-aminobutyrate aminotransferase_ (puuE, b1302, UniProt P50457); also called GABA aminotransferase, GABA-AT, Gamma-amino-N-butyrate transaminase, GABA transaminase, Glutamate:succinic semialdehyde transaminase